A microbial biotransformation rule
Aerobic Likelihood: Unlikely
EAWAG-BBD Reaction(s):
- 2-Aminobenzoyl-CoA (CC(C)(COP(O)(=O)OP(O)(=O)OC[C@H]1O[C@H]([C@H](O)[C@@H]1OP(O)(O)=O)n1cnc2c(N)ncnc12)[C@@H](O)C(=O)NCCC(=O)NCCSC(=O)c1ccccc1N) + 2H+ + 2e- => Benzoyl-CoA (CC(C)(COP(O)(=O)OP(O)(=O)OCC1OC(C(O)C1OP(O)(O)=O)n1cnc2c(N)ncnc12)C(O)C(=O)NCCC(=O)NCCSC(=O)c1ccccc1) + NH3; catalysed by 2-aminobenzoyl-CoA reductase (EC 1.4.-.-); reference: Lochmeyer C, Koch J, Fuchs G. J Bacteriol (1992) 174(11): 3621-8.
Comments:
CoA ligation to the carboxyl group occurs prior to the reductive elimination of the amine but is bypassed in this rule for simplification.
Enzymes whose known reactions match this rule in silico (enviLink):  (EC 1.4.-.-).

Rule bt0199: 2-Aminobenzoyl-CoA derivative -> Benzoyl-CoA derivative.